EIF4G2
Type: protein
Organism: Homo sapiens
Identifier: P78344
Protein name: Eukaryotic translation initiation factor 4 gamma 2

Curated causal relations that act on it:
1. CDK1 (Cyclin-dependent kinase 1) up-regulates the activity of EIF4G2 by phosphorylation at Thr508 (AQPPRTQtPPLGQTP).
  Evidence (PMID 29530922; Homo sapiens, HEK-293 cell): To test whether CDK1 phosphorylates T508, Flag-DAP5 was purified from dox-induced HEK293 cells and incubated with active recombinant JNK2 or CDK1 in the presence of ATP (Fig. 3G). DAP5(T508) was phosphorylated only upon incubation with CDK1 (Fig. 3G).
2. CSNK2A1 (Casein kinase II subunit alpha) up-regulates the activity of EIF4G2 by phosphorylation at Ser902 (ETAEEEEsEEEAD).
  Evidence (PMID 29530922; Homo sapiens, HEK-293 cell): DAP5(S902) is phosphorylated by CK2α. Phosphorylation of DAP5(S902) by CK2α is required for eIF2β binding.
3. EIF3_complex (complex: EIF3F, EIF3D, EIF3H, EIF3G, EIF3J, EIF3B, EIF3E, EIF3I, EIF3A, EIF3M, EIF3C, EIF3K, EIF3L) up-regulates the activity of EIF4G2 by stabilization.
  Evidence (PMID 17581632; Homo sapiens): EIF3 plays many functions in initiation complex formation. It interacts with eIF1, eIF5, eIF4B and eIF4G, and the direct interaction between eIF3 and eIF4G may serve as a bridge between the 40S ribosomal subunit and eIF4F-bound mRNA (Hershey and Merrick, 2000). eIF3 stabilizes the binding of the eIF2-GTP-Met-tRNAiMet ternary complex to the 40S subunit
4. MicroRNA-877-5p (microRNA) destabilizes EIF4G2 by post transcriptional regulation.
  Evidence (PMID 38342889; Mus musculus, NIH-3T3 cell): MicroRNA-877-5p promotes osteoblast differentiation by targeting EIF4G2 expression